Ubiquitin-Mediated Degradation of Phosphorylated Cdc25A

Organism: Homo sapiens
Source: Reactome R-HSA-69601

CDC25A protein, a phosphatase required for progression from G1 to S phase of the cell cycle, is degraded by the ubiquitin-proteasome machinery in both terminally differentiating and cycling cells (Bernardi et al. 2000).
In response to UV light or ionizing radiation (IR), CDC25A in human cells undergoes a rapid ubiquitin- and proteasome-dependent degradation that depends on CHEK1 but not TP53, inducing G1/S arrest that can be bypassed by overexpression of CDC25A (Mailand et al. 2000, reviewed in Teixera and Reed 2013). CHEK2 (Chk2) contributes to CDC25A destruction in response to IR (Falck et al. 2000, reviewed in Bartek and Lukas 2001). For details, please refer to events "Phosphorylation of CDC25A by CHEK1", "Phosphorylation of CDC25A by CHEK2", and "CHEK1 phosphorylates CHEK2-phosphorylated CDC25A". Treatment with hydroxyurea, which induces DNA replication stress and can indirectly lead to DNA damage, leads to a marked decrease in CDC25A protein levels in many human cell lines in a ubiquitin- and proteasome-dependent manner and persistent phosphorylation of CDK2 on tyrosine residue Y15 (Molinari et al. 2000). Besides CHEK1 and CHEK2, other kinases that may contribute to phosphorylation of CDC25A that targets it for ubiquitin-mediated degradation in response to DNA damage or replicative stress are PLK3 and GSK3B (Kang et al. 2008). Osmotic stress can also lead to p38 MAPK phosphorylation-dependent ubiquitination and degradation of CDC25A (Goloudina et al. 2003). Phosphorylation of CDC25A by CHEK1 and likely p38 MAPK and GSK3B primes it for additional phosphorylation by kinases such as NEK11 (Melixetian et al. 2009) or Casein kinases I (Honaker and Piwnica-Worms 2010, Piao et al. 2011), which creates a phosphodegron needed for binding to the SCF-BTrCP E3 ubiquitin ligase complex, leading to ubiquitin-mediated degradation of CDC25A (Busino et al. 2003, Jin et al. 2003, reviewed in Teixeira and Reed 2013).
Evidence (PubMed): 19734889, 18167338, 20348946, 21252624, 14681206, 10828887, 10827953, 14603323, 23495935, 11698191, 11298456, 12963847, 11256629

Parent pathway: p53-Independent G1/S DNA Damage Checkpoint

Steps in order:

Step 1: Phosphorylation of CDC25A by CHEK2
Reaction: 3 ATP + Cdc25A → 3 ADP + p-S124,S178,S293-CDC25A
Location: nucleoplasm
Catalysed by: p-S,3T-CHEK2, protein serine/threonine kinase activity (EC 2.7.11.-)
DNA damage caused by ionizing radiation (IR) leads to phosphorylation of CDC25A by CHEK2 (Chk2) in a TP53-independent manner (Falck et al. 2001) on serine residues S124 (Falck et al. 2001, Sorensen et al. 2003), S178 (Sorensen et al. 2003), and S293 (Sorensen et al. 2003), promoting CDC25A proteolysis (Falck et al. 2001, Sorensen et al. 2003). In vitro, CHEK2 phosphorylates CDC25A on serine and threonine residues but endogenous CDC25A is only phosphorylated on serine residues (Hassepass et al. 2003). Seven evolutionarily conserved serine residues in CDC25A (S76, S124, S156, S178, S185, S293, S505) correspond to the consensus CHEK1/CHEK2 phosphorylation motif Arg-X-X-Ser (Hassepass et al. 2003). Serine to alanine substitution at S124 significantly increases the half-life of CDC25A (Sorensen et al. 2003). CHEK2-phosphorylated sites in CDC25A partially overlap with CHEK1-phosphorylated sites (Sorensen et al. 2003, Jin et al. 2008).
CDC25A is almost completely downregulated 30 minutes after IR and recovers to levels seen in non-irradiated cells 4-8 h later (Falck et al. 2001). Maximum IR-induced downregulation of CDC25A (1-3 h after IR) correlates with an increased inhibitory phosphorylation of CDK2 at Y15, a reduction of the S phase-promoting CCNE:CDK2 kinase activity, and ~50% inhibition of DNA synthesis (Falck et al. 2001). Ectopic overexpression of CDC25A results in radioresistant DNA synthesis and can be mimicked by ectopic expression of CDK2 mutant with T14A and Y15F substitutions (Falck et al. 2001).
The sudy by Falck et al. 2001 reported that the increased phoshorylation of CDC25A in response to IR correlates with activating phosphorylation of CHEK2 but not CHEK1 (Chk1), but a study by Jin et al. 2008 showed that CHEK1 is also involved in CDC25A destabilization upon IR treatment (see below). Some of the cancer-associated CHEK2 variants are defective in their ability to bind and phosphorylate CDC25A (Falck et al. 2001). Irradiated ATM-defective cells isolated from ataxia-telangiectasia patients are unable to activate CHEK2 and downregulate CDC25A protein level and activity (Falck et al. 2001). In the study by Sorensen et al. 2003, however, it was shown that CHEK2 on its own was unable to induce the G1/S arrest in IR-treated HeLa cells and that CHEK1 activity was needed (Sorensen et al. 2003), which was reproduced in normal human diploid fibroblasts (Zhao et al. 2002). These findings are additionally corroborated by a study showing that CHEK2 does not phosphorylate S76 residue of CDC25A and that CHEK2 depletion does not lead to additional stabilization of CDC25A in CHEK1-depleted cells upon IR or UV treatment, while CHEK1 depletion leads to significant additional stabilization of CDC25A in CHEK2-depleted cells (Jin et al. 2008).
Where:
  p-S124,S178,S293-CDC25A: with O-phospho-L-serine at 124, O-phospho-L-serine at 178, O-phospho-L-serine at 293
  p-S,3T-CHEK2: with O-phospho-L-threonine at 68, O-phospho-L-serine at 379, O-phospho-L-threonine at 383, O-phospho-L-threonine at 387
Evidence (PubMed): 12399544, 12759351, 11298456, 12676583, 18480045
Follows, from another pathway: Phosphorylation and activation of CHEK2 by ATM (in Recruitment and ATM-mediated phosphorylation of repair and signaling proteins at DNA double strand breaks); p-T68-CHEK2 autophosphorylates (in Recruitment and ATM-mediated phosphorylation of repair and signaling proteins at DNA double strand breaks)
Leads to: step 2

Step 2: CHEK1 phosphorylates CHEK2-phosphorylated CDC25A
Reaction: p-S124,S178,S293-CDC25A + 2 ATP → p-5S-CDC25A + 2 ADP
Location: nucleoplasm
Catalysed by: p-S317,S345-CHEK1, protein serine/threonine kinase activity (EC 2.7.11.-)
Although CHEK2 depletion stabilizes CDC25A, additional CHEK1 depletion further increases CDC25A stability (Jin et al. 2008). As the phosphorylation patterns of CDC25A by CHEK1 and CHEK2 partially overlap (Sorensen et al. 2003, Jin et al. 2008), and as CHEK1 phosphorylates CDC25A on S76 (Goloudina et al. 2003, Hassepass et al. 2003, Jin et al. 2008, Kang et al. 2008) while CHEK2 does not (Jin et al. 2008), and as S76 phosphorylation is required for SCF-BTrCP-mediated ubiquitination of CDC25A (Jin et al. 2003), it is plausible that CHEK1 phosphorylates S76 on CHEK2-phosphorylated CDC25A. CHEK1 was also reported to phosphorylate CDC25A on S279 (Sorensen et al. 2003), a site not reported to be phosphorylated by CHEK2, so it is assumed that S279 of CHEK2-phosphorylated CDC25A can also undergo CHEK1-mediated phosphorylation.
Where:
  p-5S-CDC25A: with O-phospho-L-serine at 76, O-phospho-L-serine at 124, O-phospho-L-serine at 178, O-phospho-L-serine at 279, O-phospho-L-serine at 293
  p-S317,S345-CHEK1: with O-phospho-L-serine at 317, O-phospho-L-serine at 345
Evidence (PubMed): 12759351, 18167338, 14681206, 12963847, 12676583, 18480045
Follows, from another pathway: Recruitment and activation of Chk1 (in G2/M DNA damage checkpoint)
Leads to: step 9, step 7

Step 3: PLK3 phosphorylates CDC25A
Reaction: ATP + Cdc25A → ADP + p-T80-CDC25A
Location: nucleoplasm
Catalysed by: PLK3, protein serine/threonine kinase activity (EC 2.7.11.-)
PLK3, which is active in G1 phase of the cell cycle, phosphorylates CDC25A on threonine residue T80, which lies in a consensus Polo like kinase phosphorylation motif (D/E)x(S/T) and on other unidentified sites (Kang et al. 2008). PLK3-mediated phosphorylation of CDC25A on T80 creates a priming site for GSK3B-mediated phosphorylation of CDC25A on S76 (Kang et al. 2008).
Knockdown of PLK3 stabilizes CDC25A (Kang et al. 2008). CDC25A T80A mutant has a 2.5 times longer half-life than the wild-type CDC25A and binds less SCF-BTrCP (Kang et al. 2008).
In mouse, Plk3 was shown to phosphorylate the C-terminus of Cdc25a (Myer et al. 2011), while phosphorylation at the N-terminus has not been tested. Plk3 knockout mice exhibit stabilization of Cdc25A after DNA damage, but this is not sufficient to produce tumors (Myer et al. 2011).
Where:
  p-T80-CDC25A: with O-phospho-L-threonine at 80
Evidence (PubMed): 18167338, 21376736
Leads to: step 4

Step 4: GSK3B phosphorylates CDC25A
Reaction: p-T80-CDC25A + ATP → ADP + p-S76,T80-CDC25A
Location: nucleoplasm
Catalysed by: GSK3B, protein serine/threonine kinase activity (EC 2.7.11.-)
GSK3B phosphorylates CDC25A on serine residue S76, which is localized within the minimal GSK3B consensus motif (S/T)XXX(S/T) (Kang et al. 2008). GSK3B-mediated phosphorylation of CDC25A at S76, but not CHEK1-mediated phosphorylation of CDC25A at S76, requires a priming phosphorylation at threonine residue T80 by PLK3 (Kang et al. 2008).
Endogenous and ectopically expressed CDC25A accumulates in various human cell lines (HeLa, U2OS, H460, A549, MCF-7, Saos2, BT549) treated with GSK3B inhibitors, and the accumulation is more pronounced in the presence of proteasome inhibitor MG132 (Kang et al. 2008). CDC25A levels are reduced in cells expressing constitutively active GSK3B and increased in cells expressing kinase-dead GSK3B (Kang et al. 2008). Knockdown of GSK3B by siRNA leads to CDC25A stabilization (Kang et al. 2008, Honaker and Piwnica-Worms 2010) similarly to CHEK1 knockdown by siRNA (Kang et al. 2008). GSK3B inhibition or siRNA mediated knockdown prolongs the half-life of CDC25A in cells exposed to ionizing radiation (IR) (Kang et al. 2008). In vivo, GSK3B and CHEK1 cooperate in regulating CDC25A proteolysis both in the presence and absence of genotoxic stress (Kang et al. 2008).
Where:
  p-S76,T80-CDC25A: with O-phospho-L-serine at 76, O-phospho-L-threonine at 80
Evidence (PubMed): 18167338, 20348946
Leads to: step 9, step 7

Step 5: Phosphorylation of CDC25A by p38 MAPK
Reaction: 2 ATP + Cdc25A → 2 ADP + p-S76,S124-CDC25A
Location: nucleoplasm
Catalysed by: p-MAPK11/p-MAPK14, protein serine/threonine kinase activity (EC 2.7.11.-)
p38 MAPK (MAPK14) phosphorylates full-length CDC25A in vitro on serine residues S76 and S124, but phosphorylates CDC25A peptide fragment only on serine residue S124 (Goloudina et al. 2003). The kinase inhibitor PD-169316, which inhibits p38 MAPKs alpha (MAPK14) and beta (MAPK11), has no effect on CDC25A levels after ultraviolet (UV) irradiation, but inhibits CDC25A degradation and G1/S checkpoint activation in response to osmotic stress, when cells are put in a hypertonic medium (Goloudina et al. 2003). While both S76 and S124 residues of CDC25A are phosphorylated in response to osmotic stress in a p38 MAPK-dependent manner, CDC25A S76A but not CDC25A S124A mutant is stable under osmotic stress (Goloudina et al. 2003). However, ectopic expression of neither CDC25A S76A nor CDC25A S124A nor the double mutant CDC25A S76A;S124A prevents the G1/S checkpoint activation under osmotic stress, implying additional regulatory mechanisms (Goloudina et al. 2003).
Based on studies in Xenopus, besides p38 MAPK, ERK kinases (MAPK1 and MAPK3) and their effector kinase RPS6KA1 (p90RSK) may also contribute to phosphorylation and SCF-BTrCP-mediated degradation of CDC25A (Isoda et al. 2009).
Where:
  p-S76,S124-CDC25A: with O-phospho-L-serine at 76, O-phospho-L-serine at 124
  p-MAPK11/p-MAPK14 = any of p-MAPK11-1, p-T180,Y182-MAPK14
  p-MAPK11-1: with O-phospho-L-threonine at 180, O4'-phospho-L-tyrosine at 182
  p-T180,Y182-MAPK14: with O-phospho-L-threonine at 180, O4'-phospho-L-tyrosine at 182
Evidence (PubMed): 12963847, 19244340
Leads to: step 9, step 7

Step 6: Phosphorylation of CDC25A by CHEK1
Reaction: 5 ATP + Cdc25A → p-5S-CDC25A + 5 ADP
Location: nucleoplasm
Catalysed by: p-S317,S345-CHEK1, protein serine/threonine kinase activity (EC 2.7.11.-)
DNA damage caused by ultraviolet light (UV), ionizing radiation (IR), or DNA damaging agents results in the phosphorylation of CDC25A (Zhao et al. 2002, Busino et al. 2003) on multiple serine residues, which inhibits CDC25A (Zhao et al. 2002) by promoting its binding to the E3 ubiquitin ligase complex SCF-BTrCP (Busino et al. 2003) and subsequent ubiquitination and proteasome-mediated degradation (Mailand et al. 2000, Busino et al. 2003, Xiao et al. 2003) in a TP53-independent manner (Mailand et al. 2000, Xiao et al. 2003).
A recombinant human CHEK1 (Chk1) forms a complex with and phosphorylates a recombinant human CDC25A (Sanchez et al. 1997). In vitro, CHEK1 phosphorylates CDC25A on serine and threonine residues but endogenous CDC25A is only phosphorylated on serine residues (Hassepass et al. 2003). Seven evolutionarily conserved serine residues in CDC25A (S76, S124, S156, S178, S185, S293, S505) correspond to the consensus CHEK1/CHEK2 phosphorylation motif Arg-X-X-Ser (Hassepass et al. 2003). CHEK1-mediated phosphorylation of CDC25A leads to a 3-fold decrease in in vitro kinase activity of CDC25A (Hassepass et al. 2003). Destruction of CDC25A in response to UV exposure is dependent on CHEK1 activity as it can be inhibited by CHEK1 inhibitors caffeine and UCN-01 (Mailand et al. 2000). CHEK1 phosphorylated residues of CDC25A include S76 (Goloudina et al. 2003, Hassepass et al. 2003, Jin et al. 2008), S124 (Zhao et al. 2002, Sorensen et al. 2003, Goloudina et al. 2003, Hassepass et al. 2003), S178 (Sorensen et al. 2003, Hassepass et al. 2003), S279 (Sorensen et al. 2003), and S293 (Sorensen et al. 2003). CHEK1-phosphorylated sites in CDC25A partially overlap with CHEK2-phosphorylated sites (Sorensen et al. 2003, Jin et al. 2008). Phosphorylation of S124, S178, S279 and S293 promotes both basal and IR-induced proteolysis of CDC25A, with quadruple serine to alanine substitution mutants exhibiting a significantly increased stability. S124 has been reported as the only site that affects CDC25A half-life when mutated to alanine alone (Sorensen et al. 2003), but also as the site whose substitution to alanine attenuates CDC25A degradation in response to IR but not UV (Goloudina et al. 2003), as well as the site whose alanine substitution has no effect on CDC25A stability upon UV treatment (Hassepass et al. 2003). The S76A substitution was reported to impair CDC25A degradation in response to both UV- (Goloudina et al. 2003, Hassepass et al. 2003) and IR-induced DNA damage (Goloudina et al. 2003). CDC25A S178A mutation did not prevent UV-induced CDC25A degradation (Hassepass et al. 2003). However, neither CDC25A S76A nor CDC25A S124A, nor the double mutant CDC25A S76A; S124A were able to prevent G1/S arrest after IR or UV, implying additional regulatory mechanisms (Goloudina et al. 2003). Ectopic expression of CDC25A S76A was initially reported to not prevent inhibition of CDK2 activity (Goloudina et al. 2003) and subsequently to prevent inhibition of CCNE:CDK2 activity (Hassepass et al. 2003).
CHEK1-mediated phosphorylation of CDC25A is required to induce the G1/S arrest and prevent radioresistant DNA synthesis upon IR treatment in HeLa cells and normal human diploid fibroblasts (Zhao et al. 2002, Sorensen et al. 2003). CHEK1 is necessary for UV- and IR-induced degradation of CDC25A, while CHEK2 depletion does not significantly contribute to stabilization of CDC25A in CHEK1-depleted human cells (Jin et al. 2008).
A recent study shows that, even in the absence of DNA damage, low cellular proliferation seen upon CHEK1 depletion is partially improved by co-depletion of CDC25A, suggesting that CHEK1 may also control normal cell cycle progression through induction of CDC25A degradation (Goto et al. 2019).
Evidence (PubMed): 9278511, 12399544, 12759351, 10827953, 14603323, 12963847, 12676583, 30635443, 12676925, 18480045
Follows, from another pathway: Recruitment and activation of Chk1 (in G2/M DNA damage checkpoint)
Leads to: step 9, step 7

Step 7: Casein kinase I phosphorylates CDC25A
Reaction: p-S76-CDC25A + 2 ATP → 2 ADP + p-S76,S79,S82-CDC25A
Location: nucleoplasm
Catalysed by: CSNK1A1,CSNK1E, protein serine/threonine kinase activity (active unit: CSNK1A1,CSNK1E) (EC 2.7.11.-)
Casein kinase I (CK1) alpha (CK1alpha, official symbol CSNK1A1) phosphorylates GST-tagged recombinant human CDC25A on serine residues S79 and S82, with S79 serving as a priming site for S82 phosphorylation (Honaker and Piwnica-Worms 2010). Phosphorylation of CDC25A at S79 by CSNK1A1 is dependent on prior S76 phosphorylation but not on S88 phosphorylation (Honaker and Piwnica-Worms 2010). CSNK1A1-mediated phosphorylation of CDC25A on S82 is dependent on phosphorylation of S76 and S79 but not S88 (Honaker and Piwnica-Worms 2010). The study by Piao et al. 2011 confirmed that CHEK1-mediated phosphorylation of CDC25A at S76 is needed for CSNK1A1- or CSNK1E-mediated phosphorylation of CDC25A on S82. Enhanced phosphorylation of CDC25A on S82 but not S76, T80, S88 or S124 is observed in cells overproducing CSNK1A1 and reduced in cells depleted of CSNK1A1 or treated with CK1 inhibitors but not CK2 or CaMKII inhibitors (Honaker and Piwnica-Worms 2010). CK1 regulates CDC25A phosphorylation at S82 both in normal cycling cells and in cells experiencing genotoxic stress such as ionizing radiation (IR) (Honaker and Piwnica-Worms 2010). CK1epsilon (CSNK1E) kinase domain, as well as CSNK1A1 kinase domain, can directly phosphorylate full-length human CDC25A on S82, with CSNK1E kinase domain phosphorylating CDC25A at S82 more robustly than the kinase domain of CSNK1A1 (Piao et al. 2011). Endogenous CSNK1A1 and CSNK1E both co-immunoprecipitate with CDC25A (Piao et al. 2011).
A fusion protein between human CDC25A and firefly luciferase, CDC25A-FLuc, that enables direct real-time monitoring of CDC25A protein levels in cells, is stabilized in cells treated with CSNK1A1 siRNA or potent and selective CSKN1A1 inhibitor D4476, but not with inhibitor IC261, which shows higher selectivity for CK1delta (CSNK1D) and CK1epsilon (CSNK1E) (Honaker and Piwnica-Worms 2010). This contradicts the findings by Jin et al. 2003, which showed that CK1alpha or CK1 inhibition by CK1-7 and IC261 did not have a significant effect on CDC25A stability. D4476 inhibitor is more selective and potent against CK1alpha than CK1-7 and IC261 (Honaker and Piwnica-Worms 2010). In human embryonic kidney cell line HEK293, siRNA-mediated knockdown of CSNK1E dramatically increases CDC25A protein level while siRNA-mediated knockdown of CSNK1A1 increases CDC25A protein level moderately (Piao et al. 2011). In the human colon carcinoma cell line HCT116, however, CDC25A protein levels increase only upon siRNA-mediated knockdown of CSNK1A1 but not CSNK1E, suggesting that roles of CSNK1A1 and CSNK1E in regulating CDC25A levels are likely cell type-specific (Piao et al. 2011).
Knockdown of CSNK1A1 by siRNA leads to a 2-fold increase in the level of endogenous CDC25A protein level, including prolonged CDC25A half-life, while no CDC25A protein stabilization is observed upon siRNA-mediated knockdown of CSNK1D, CSNK1E or CSNK1G1 (Honaker and Piwnica-Worms 2010).
Cells overexpressing CSNK1A1 show increased association of BTRC subunit of the SCF-BTrCP complex with CDC25A (Honaker and Piwnica-Worms 2010). Point mutants of CDC25A, CDC25A S76A, CDC25A S79A, and CDC25A S82A, but not CDC25A T80A or CDC25A S88A, are severely impaired in their ability to bind to BTRC and exhibit an extended half-life (Honaker and Piwnica-Worms 2010). Another study showed that CDC25A phosphorylated by either CSNK1A1 or CSNK1E shows increased binding to BTRC (Piao et al. 2011). Knockdown of CSNK1E but not CSNK1A1 by siRNA in HEK293 cells reduces ubiquitination and increases half-life of CDC25A, but less so than the proteasome inhibition, suggesting that other kinases also contribute to CDC25A downregulation in HEK293 cells (Piao et al. 2011).
Where:
  p-S76-CDC25A = any of p-5S-CDC25A, p-S76,S124-CDC25A, p-S76,T80-CDC25A
  p-S76,S79,S82-CDC25A = any of p-8S-CDC25A {O-phospho-L-serine at 76, O-phospho-L-serine at 79, O-phospho-L-serine at 82, O-phospho-L-serine at 124, O-phospho-L-serine at 178, O-phospho-L-serine at 279, O-phospho-L-serine at 293}, p-S76,S79,S82,S124-CDC25A, p-S76,S79,T80,S82-CDC25A
  p-S76,S79,S82,S124-CDC25A: with O-phospho-L-serine at 76, O-phospho-L-serine at 79, O-phospho-L-serine at 82, O-phospho-L-serine at 124
  p-S76,S79,T80,S82-CDC25A: with O-phospho-L-serine at 76, O-phospho-L-serine at 79, O-phospho-L-threonine at 80, O-phospho-L-serine at 82
  CSNK1A1,CSNK1E = any of CSNK1A1, CSNK1E
Evidence (PubMed): 20348946, 21252624
Leads to: step 10

Step 8: CHEK1 phosphorylates NEK11
Reaction: NEK11 + ATP → ADP + p-S273-NEK11
Location: nucleoplasm
Catalysed by: p-S317,S345-CHEK1, protein serine/threonine kinase activity (EC 2.7.11.-)
NEK11 kinase is activated by DNA damage in an ATR- and CHEK1-dependent manner, but independently of ATM and CHEK2 (Melixetian et al. 2009). The consensus CHEK1/CHEK2 site in NEK11, serine 273 (S273), is phosphorylated by CHEK1 in vitro and required for ionizing radiation (IR)-induced activation of NEK11 (Melixetian et al. 2009). Endogenous NEK11 is phosphorylated on S273 in response to IR in a CHEK1-dependent manner (Melixetian et al. 2009).
Where:
  p-S273-NEK11: with O-phospho-L-serine at 273
Evidence (PubMed): 19734889
Follows, from another pathway: Recruitment and activation of Chk1 (in G2/M DNA damage checkpoint)
Leads to: step 9

Step 9: NEK11 phosphorylates CDC25A
Reaction: p-S76-CDC25A + 3 ATP → 3 ADP + p-S76,S79,S82,S88-CDC25A
Location: nucleoplasm
Catalysed by: p-S273-NEK11, protein serine/threonine kinase activity (active unit: p-S273-NEK11) (EC 2.7.11.-)
NEK11, isolated as one of the genes whose knockdown overrides the G2/M checkpoint and shown to also participate in the S phase checkpoint, phosphorylates CDC25A at serine residues S79, S82, and S88 (Melixetian et al. 2009). S82 and S88 belong to the DSG phosphodegron motif required for SCF-BTrCP binding and ubiquitination of CDC25A (Busino et al. 2003, Jin et al. 2003).
NEK11 catalytic activity is stimulated by CHEK1-mediated phosphorylation of NEK11 at S273 (Melixetian et al. 2009). NEK11-mediated phosphorylation of CDC25A is stimulated by a priming phosphorylation of CDC25A at S76 (Melixetian et al. 2009). CDC25A is known to be phosphorylated at S76 by CHEK1 (Goloudina et al. 2003, Hassepass et al. 2003, Jin et al. 2008), suggesting that CHEK1 both activates NEK11 in response to DNA damage and primes CDC25A for NEK11-mediated phosphorylation (Melixetian et al. 2009, reviewed in Sorensen et al. 2010). CHEK1-phosphorylated CDC25A is therefore annotated as a NEK11 substrate. S76 of CDC25A can also be phosphorylated by p38 MAPK (Goloudina et al. 2003) and GSK3B (Kang et al. 2008), so p38 MAPK- and GSK3B-phosphorylated CDC25A proteins are shown as candidate substrates of NEK11.
NEK11-depleted cells fail to degrade CDC25A in response to ionizing radiation (IR) (Melixetian et al. 2009). NEK11 depletion does not affect accumulation of CDC25A in G0 and G1, but leads to a dramatic increase in CDC25A protein levels in S and G2, without a significant change in CDC25A transcript levels (Melixetian et al. 2009).
Where:
  p-S76,S79,S82,S88-CDC25A = any of p-8S-CDC25A {O-phospho-L-serine at 76, O-phospho-L-serine at 79, O-phospho-L-serine at 82, O-phospho-L-serine at 88, O-phospho-L-serine at 124, O-phospho-L-serine at 178, O-phospho-L-serine at 279, O-phospho-L-serine at 293}, p-S76,S79,S82,S88,S124-CDC25A, p-S76,S79,T80,S82,S88-CDC25A
  p-S76,S79,S82,S88,S124-CDC25A: with O-phospho-L-serine at 76, O-phospho-L-serine at 79, O-phospho-L-serine at 82, O-phospho-L-serine at 88, O-phospho-L-serine at 124
  p-S76,S79,T80,S82,S88-CDC25A: with O-phospho-L-serine at 76, O-phospho-L-serine at 79, O-phospho-L-threonine at 80, O-phospho-L-serine at 82, O-phospho-L-serine at 88
Evidence (PubMed): 19734889, 18167338, 12759351, 20090422, 14603323, 14681206, 12963847, 18480045
Leads to: step 10

Step 10: Ubiquitination of phosphorylated CDC25A
Reaction: p-S82-CDC25A + 3 Ubiquitin → PolyUb-p-S82-CDC25A
Location: nucleoplasm
Catalysed by: SCF-BTrCP1,2, ubiquitin-protein transferase activity (active unit: RBX1) (EC 6.3.2.19)
Exposure of various human cell lines to ultraviolet (UV) light leads to rapid appearance of polyubiquitinated CDC25A (PolyUb-CDC25A) (Mailand et al. 2000). Instability of CDC25A during interphase and upon exposure to ionizing radiation (IR) is dependent on the SCF-BTrCP (Skp1:Cullin:F-box) E3 ubiquitin ligase complex (Donzelli et al. 2002, Busino et al. 2003, Jin et al. 2003). CDC25A co-immunoprecipitates (co-IPs) with SCF subunits CUL1 and SKP1 (Donzelli et al. 2002). Association of CDC25A with CUL1 increases upon IR treatment and CDC25A associates only with the active, neddylated form of CUL1 (Jin et al. 2003). CDC25A does not co-IP with SKP2 (Busino et al. 2003) and ectopic expression of a dominant-negative SKP2 mutant does not lead to accumulation of CDC25A (Jin et al. 2003). Of the multiple screened F-box subunits of the SCF complex, only BTRC and FBXW11 were found to interact with CDC25A in vivo (Busino et al. 2003) and in vitro (Jin et al. 2003), and the association increased upon IR treatment (Jin et al. 2003).
Degradation of CDC25A S124A mutant in interphase cells is substantially delayed, implying that the phosphorylation of CDC25A at S124 is the prerequisite for SCF-BTrCP mediated CDC25A proteolysis (Donzelli et al. 2002). In the study by Jin et al. 2003, phosphorylation of CDC25A at S124 was found to not be required for CDC25A ubiquitination in vitro. A quadruple serine-to-alanine substitution mutant of CDC25A, lacking CHEK1 phosphorylation sites S124, S178, S279, and S293 was found to still be ubiquitinated by SCF-BTrCP, but shorter ubiquitin conjugates were produced compared to wild-type CDC25A (Jin et al. 2003). CHEK1-mediated phosphorylation of CDC25A at S76 however, was found to be required for SCF-BTrCP-mediated ubiquitination of CDC25A (Jin et a. 2003). CDC25A that co-IPs with BTRC and FBXW11 is hyperphosphorylated (Busino et al. 2003). The DSGXXXXS motif in CDC25A, which includes S82 and S88, corresponds to DSGXXS or DSGXXXS phosphodegron motifs frequently seen in SCF-BTrCP substrates, which interact with the beta-propeller of BTRC/FBXW11 (Busino et al. 2003, Jin et al. 2003). Phosphorylation of both serines in this motif is a known requirement for SCF-BTrCP substrate binding and degradation and, accordingly, CDC25A S28A;S88A double mutant does not interact with BTRC or FBXW11 and exhibits a prolonged half-life (Busino et al. 2003). Ubiquitination of CDC25A S82A mutant by SCF-BTrCP is impaired, while CDC25A S88A mutant is ubiquitinated with efficiency similar to that of the wild-type CDC25A (Jin et al. 2003). Neither S82 nor S88 are CHEK1 phosphorylation sites (Jin et al. 2003). D81 in the CDC25A phosphodegron is required for interaction with a conserved arginine residue in BTRC/FBXW11 (R475 in BTRC, corresponds to R412 in FBXW11) and SCF-BTrCP-mediated ubiquitination of CDC25A (Jin et al. 2003). CDC25A S79A mutant is not ubiquitinated by SCF-BTrCP, and phosphorylation of CDC25A at S76, S79, S82, and S88 is required for efficient binding to and ubiquitination by SCF-BTrCP (Jin et al. 2003). Donzelli et al. 2004 confirmed the requirement for S76 and S82 phosphorylation for CDC25A association with and ubiquitination by the SCF-BTrCP but reported that phosphorylation of CDC25A at S88 was dispensable. While CDC25A S76A mutant could still associate with SCF-BTrCP, it could not be ubiquitinated, leading to a model in which phosphorylated S82 is a docking site for SCF-BTrCP and phosphorylation of S76 is a priming step for S82 phosphorylation (Donzelli et al. 2004). Kinases that phosphorylate CDC25A on S82 and require a priming phosphorylation on S76, leading to ubiquitin-mediated degradation of CDC25A, are NEK11 (Melixetian et al. 2009) and Casein kinases I CK1alpha (CSNK1A1) and CK1epsilon (CSNK1E) (Honaker and Piwnica-Worms 2010, Piao et al. 2011). In the light of all this evidence, products of CDC25A phosphorylation by NEK11 and CK1, phosphorylated on S82, are annotated as substrates of the SCF-BTrCP complex.
Expression of a dominant-negative BTRC mutant leads to accumulation of phosphorylated CDC25A (Jin et al. 2003). Expression of a CUL1 mutant that interferes with degradation of SCF substrates leads to stabilization of CDC25A (Donzelli et al. 2002). Expression of a dominant-negative mutant of CUL1, which binds to SKP1 but not RBX1, results in accumulation of CDC25A and other SCF-BTrCP substrates both in the absence of DNA damage and upon IR treatment (Jin et al. 2003). Addition of a recombinant BTRC to HeLa cell extracts (Busino et al. 2003) or ectopic overexpression of BTRC in HEK293T cells (Jin et al. 2003) stimulates ubiquitination of the wild-type CDC25A, while ubiquitination of CDC25A S82A;S88A double mutant is impaired (Busino et al. 2003). Knockdown of BTRC and FBXW11 by siRNA leads to accumulation of CDC25A protein without affecting CDC25A mRNA level, and the accumulated CDC25A is hyperphosphorylated if cells are pre-treated with IR (Busino et al. 2003, Jin et al. 2003). BTRC- and FBXW11-depleted cells show radioresistant DNA synthesis phenotype that can be rescued by CDC25A depletion (Busino et al. 2003).
It was reported that during the normal cell cycle CDC25A is phosphorylated on S88 by the Cyclin A:CDK2 complex (CCNA:CDK2), constituting a negative-feedback loop that limits the duration of CDC25A activity (Ditano et al. 2021).
Xenopus CDC25A does not have a DSG but a DAG motif at a corresponding site, and both Xenopus DAG and human DSG motifs are embedded in the PEST domain-like sequence (Kanemori et al. 2005). The Xenopus DAG motif is required for Xenopus CHEK1-induced degradation of Xenopus CDC25A (xCDC25A) but PEST domain deletion mutants of xCDC25A can still bind to BTRC, although much less efficiently (Kanemori et al. 2005). An additional DDG motif, conserved between Xenopus (amino acid residues 226 and 231) and human (amino acid residues 215-220) CDC25A, which resembles a doubly phosphorylated DSG motif, with aspartate residues mimicking phosphorylated serines, contributes to binding of xCDC25A to BTRC and to ubiquitin-mediated degradation of xCDC25A (Kanemori et al. 2005).
Where:
  p-S82-CDC25A = any of p-S76,S79,S82,S88-CDC25A, p-S76,S79,S82-CDC25A
  Ubiquitin = any of RPS27A(1-76), UBA52(1-76), UBB(1-76), UBB(77-152), UBB(153-228), UBC(1-76), UBC(77-152), UBC(153-228), UBC(229-304), UBC(305-380), UBC(381-456), UBC(457-532), UBC(533-608), UBC(609-684)
  PolyUb-p-S82-CDC25A = any of PolyUb-p-S76,S79,S82,S88-CDC25A, PolyUb-p-S76,S79,S82-CDC25A
  PolyUb-p-S76,S79,S82,S88-CDC25A = any of p-8S-CDC25A {O-phospho-L-serine at 76, O-phospho-L-serine at 79, O-phospho-L-serine at 82, O-phospho-L-serine at 88, O-phospho-L-serine at 124, O-phospho-L-serine at 178, O-phospho-L-serine at 279, O-phospho-L-serine at 293, ubiquitinylated lysine}, PolyUb-p-S76,S79,S82,S88,S124-CDC25A, PolyUb-p-S76,S79,T80,S82,S88-CDC25A
  PolyUb-p-S76,S79,S82,S88,S124-CDC25A: with O-phospho-L-serine at 76, O-phospho-L-serine at 79, O-phospho-L-serine at 82, O-phospho-L-serine at 88, O-phospho-L-serine at 124, ubiquitinylated lysine
  PolyUb-p-S76,S79,T80,S82,S88-CDC25A: with O-phospho-L-serine at 76, O-phospho-L-serine at 79, O-phospho-L-threonine at 80, O-phospho-L-serine at 82, O-phospho-L-serine at 88, ubiquitinylated lysine
  PolyUb-p-S76,S79,S82-CDC25A = any of PolyUb-p-8S-CDC25A, PolyUb-p-S76,S79,S82,S124-CDC25A, PolyUb-p-S76,S79,T80,S82-CDC25A
  PolyUb-p-8S-CDC25A: with O-phospho-L-serine at 76, O-phospho-L-serine at 79, O-phospho-L-serine at 82, O-phospho-L-serine at 124, O-phospho-L-serine at 178, O-phospho-L-serine at 279, O-phospho-L-serine at 293, ubiquitinylated lysine
  PolyUb-p-S76,S79,S82,S124-CDC25A: with O-phospho-L-serine at 76, O-phospho-L-serine at 79, O-phospho-L-serine at 82, O-phospho-L-serine at 124, ubiquitinylated lysine
  PolyUb-p-S76,S79,T80,S82-CDC25A: with O-phospho-L-serine at 76, O-phospho-L-serine at 79, O-phospho-L-threonine at 80, O-phospho-L-serine at 82, ubiquitinylated lysine
  SCF-BTrCP1,2 = any of BTRC:SKP1:RBX1:CUL1, SCF-FBXW11
  BTRC:SKP1:RBX1:CUL1 = complex of CUL1, Skp1, RBX1, BTRC
  SCF-FBXW11 = complex of FBXW11, CUL1, Skp1, RBX1
Evidence (PubMed): 14752276, 19734889, 20348946, 21252624, 10827953, 14603323, 14681206, 12234927, 15845771, 34156324
Leads to: step 11

Step 11: Proteolytic degradation of ubiquitinated-Cdc25A
Reaction: PolyUb-p-S82-CDC25A → 3 Ubiquitin
Location: nucleoplasm
Catalysed by: 26S proteasome, endopeptidase activity
Exposure of various human cell lines to ultraviolet (UV) light leads to rapid decline in CDC25A but not CDC25B or CDC25C protein levels in a 26S proteasome-dependent manner, with no change in CDC25A mRNA level and preceded by the appearance of polyubiquitinated CDC25A (PolyUb-CDC25A) (Mailand et al. 2000). CDC25A protein and its phosphatase activity decline within 30 minutes of UV exposure (Mailand et al. 2000). CDC25A is required for removal of inhibitory phosphorylation p-Y15 from CDK2 during G1/S transition and the degradation of CDC25A leads to persistent inhibitory phosphorylation of CDK2 (Mailand et al. 2000).
As many nuclear proteins are degraded by the nuclear proteasomes and as the amount of nuclear proteasomes increases as the cell cycle progresses, supposedly for rapid degradation of cell cycle regulators (Bader et al. 2007, Kito et al. 2020), proteasomal degradation of CDC25A is shown to occur in the nucleus.
Where:
  26S proteasome = complex of 20S CP, 19S regulatory particle
  20S CP = complex of 2 20S CP outer ring, 2 20S CP inner ring
  20S CP outer ring = complex of PSMA4, PSMA2, PSMA6, PSMA7, PSMA1, PSMA3, PSMA5
  20S CP inner ring = complex of PSMB6, PSMB2, PSMB5, PSMB3, PSMB1, PSMB7, PSMB4
  19S regulatory particle = complex of 19S RP base, 19S RP lid
  19S RP base = complex of PSMC2:PSMC1:PSMD2, PSMD1, RPT3:RPT6, RPT5:RPT4, ADRM1
  PSMC2:PSMC1:PSMD2 = complex of PSMD2, RPT1:RPT2
  RPT1:RPT2 = complex of PSMC1, PSMC2
  RPT3:RPT6 = complex of PSMC5, PSMC4
  RPT5:RPT4 = complex of PSMC6, PSMC3
  19S RP lid = complex of PSMD8, LP2
  LP2 = complex of 19S RP LP3, 19S RP Lid Module 1
  19S RP LP3 = complex of SEM1, PSMD3, PSMD6
  19S RP Lid Module 1 = complex of RPN8:RPN5:RPN9:RPN11, PSMD11
  RPN8:RPN5:RPN9:RPN11 = complex of PSMD7, PSMD13, PSMD12, PSMD14
Evidence (PubMed): 21252624, 10827953, 14603323, 17532163, 32242037, 12676925

Participating genes (51): ADRM1, BTRC, CDC25A, CHEK1, CHEK2, CSNK1A1, CSNK1E, CUL1, FBXW11, GSK3B, MAPK11, MAPK14, NEK11, PLK3, PSMA1, PSMA2, PSMA3, PSMA4, PSMA5, PSMA6, PSMA7, PSMB1, PSMB2, PSMB3, PSMB4, PSMB5, PSMB6, PSMB7, PSMC1, PSMC2, PSMC3, PSMC4, PSMC5, PSMC6, PSMD1, PSMD11, PSMD12, PSMD13, PSMD14, PSMD2, PSMD3, PSMD6, PSMD7, PSMD8, RBX1, RPS27A, SEM1, SKP1, UBA52, UBB, UBC